Organism: Homo sapiens
Source: miRTarBase
Content: experimentally tested microRNA to target interactions; genes are those of the organism named

Weak evidence from HITS-CLIP, PMID 19536157 (6):
DFFB, ZNF555, TMED9, IREB2, FKTN, ZDHHC8

Weak evidence from HITS-CLIP, PMID 22927820 (2):
SYT15, EIF2AK2

Weak evidence from HITS-CLIP, PMID 23313552 (111):
- TMCO1 (transmembrane and coiled-coil domains 1)
- MICA (MHC class I polypeptide-related sequence A)
- SPAST (spastin)
- PAK1IP1 (PAK1 interacting protein 1)
- UMPS (uridine monophosphate synthetase)
- TPM3 (tropomyosin 3)
- RAB13 (RAB13, member RAS oncogene family)
- GSTCD (glutathione S-transferase C-terminal domain containing)
- GABPB1 (GA binding protein transcription factor subunit beta 1)
- GXYLT2 (glucoside xylosyltransferase 2)
- SPINDOC (spindlin interactor and repressor of chromatin binding)
- ACBD7 (acyl-CoA binding domain containing 7)
- EIF2S3 (eukaryotic translation initiation factor 2 subunit gamma)
- PDP2 (pyruvate dehydrogenase phosphatase catalytic subunit 2)
- SLC35D2 (solute carrier family 35 member D2)
- RPF2 (ribosome production factor 2 homolog)
- ZNF589 (zinc finger protein 589)
- GLUL (glutamate-ammonia ligase)
- ERN1 (endoplasmic reticulum to nucleus signaling 1)
- ZNF695 (zinc finger protein 695)
- AGBL5 (AGBL carboxypeptidase 5)
- ZNF417 (zinc finger protein 417)
- ZNF33A (zinc finger protein 33A)
- CPE (carboxypeptidase E)
- ANKRD40 (ankyrin repeat domain 40)
- FBXO45 (F-box protein 45)
- EVI5 (ecotropic viral integration site 5)
- ZSWIM1 (zinc finger SWIM-type containing 1)
- CENPM (centromere protein M)
- TMEM216 (transmembrane protein 216)
- DNAJC28 (DnaJ heat shock protein family (Hsp40) member C28)
- DARS2 (aspartyl-tRNA synthetase 2, mitochondrial)
- MSL2 (MSL complex subunit 2)
- TXNDC16 (thioredoxin domain containing 16)
- APAF1 (apoptotic peptidase activating factor 1)
- CYCS (cytochrome c, somatic)
- C3 (complement C3)
- CD209 (CD209 molecule)
- AKAP6 (A-kinase anchoring protein 6)
- SIKE1 (suppressor of IKBKE 1)
- NOTO (notochord homeobox)
- QDPR (quinoid dihydropteridine reductase)
- GTPBP10 (GTP binding protein 10)
- C5AR2 (complement C5a receptor 2)
- ZNF99 (zinc finger protein 99)
- PER2 (period circadian regulator 2)
- SLC60A1 (solute carrier family 60 member 1)
- IKBKG (inhibitor of nuclear factor kappa B kinase regulatory subunit gamma)
- SEPHS1 (selenophosphate synthetase 1)
- SLX4IP (SLX4 interacting protein)
- SCARF1 (scavenger receptor class F member 1)
- SIRAL2 (SIR2 antiphage like 2)
- MXRA7 (matrix remodeling associated 7)
- ZNF566 (zinc finger protein 566)
- MAPKAPK5 (MAPK activated protein kinase 5)
- PARP2 (poly(ADP-ribose) polymerase 2)
- PLA2G4A (phospholipase A2 group IVA)
- MOB3A (MOB kinase activator 3A)
- NEK9 (NIMA related kinase 9)
- DNAJC10 (DnaJ heat shock protein family (Hsp40) member C10)
- CAMLG (calcium modulating ligand)
- TES (testin LIM domain protein)
- STEEP1 (STING1 ER exit protein 1)
- KIAA1328 (KIAA1328)
- DHODH (dihydroorotate dehydrogenase (quinone))
- TSPYL1 (TSPY like 1)
- MRNIP (MRN complex interacting protein)
- PTBP2 (polypyrimidine tract binding protein 2)
- C1orf174 (chromosome 1 open reading frame 174)
- DTD2 (D-aminoacyl-tRNA deacylase 2)
- ACOT2 (acyl-CoA thioesterase 2)
- BPNT1 (3'(2'), 5'-bisphosphate nucleotidase 1)
- C6orf141 (chromosome 6 open reading frame 141)
- LLGL1 (LLGL scribble cell polarity complex component 1)
- GEMIN4 (gem nuclear organelle associated protein 4)
- RAB4A (RAB4A, member RAS oncogene family)
- SINHCAF (SIN3-HDAC complex associated factor)
- PARD6B (par-6 family cell polarity regulator beta)
- HJURP (Holliday junction recognition protein)
- CDC73 (cell division cycle 73)
- SLC36A2 (solute carrier family 36 member 2)
- SRD5A1 (steroid 5 alpha-reductase 1)
- AKNA (AT-hook transcription factor)
- MYH9 (myosin heavy chain 9)
- WSB1 (WD repeat and SOCS box containing 1)
- ZMYM1 (zinc finger MYM-type containing 1)
- MICOS10 (mitochondrial contact site and cristae organizing system subunit 10)
- CLCC1 (chloride channel CLIC like 1)
- OTUD7B (OTU deubiquitinase 7B)
- CACNG8 (calcium voltage-gated channel auxiliary subunit gamma 8)
- RGS9BP (regulator of G protein signaling 9 binding protein)
- MRPS30 (mitochondrial ribosomal protein S30)
- PLEKHG2 (pleckstrin homology and RhoGEF domain containing G2)
- TERF2 (telomeric repeat binding factor 2)
- MRI1 (methylthioribose-1-phosphate isomerase 1)
- SLC27A1 (solute carrier family 27 member 1)
- PACS2 (phosphofurin acidic cluster sorting protein 2)
- GOLGA3 (golgin A3)
- PRICKLE4 (prickle planar cell polarity protein 4)
- CD300LG (CD300 molecule like family member g)
- ZBTB8B (zinc finger and BTB domain containing 8B)
- SOAT1 (sterol O-acyltransferase 1)
- NDUFS5 (NADH:ubiquinone oxidoreductase subunit S5)
- PSMC4 (proteasome 26S subunit, ATPase 4)
- AP1S3 (adaptor related protein complex 1 subunit sigma 3)
- SCNM1 (sodium channel modifier 1)
- APOL6 (apolipoprotein L6)
- RNASEH2B (ribonuclease H2 subunit B)
- ALG10B (ALG10 alpha-1,2-glucosyltransferase B)
- TCF23 (transcription factor 23)
- BTD (biotinidase)

Weak evidence from HITS-CLIP, PMID 23706177 (26):
EXOSC2, PAQR7, SLC38A7, PRXL2C, ZNF584, BRI3BP, EIF4A3, MAPK1IP1L, PGPEP1, SNRPD1, SAR1A, CASP8, STAT2, ABHD15, PHACTR4, ZNF738, RFC2, PRIM2, EVC, SLC19A3, SLC11A2, SLC15A1, AGXT2, ARL8B, ITGA3,
ZNF638

Weak evidence from HITS-CLIP, PMID 23824327 (140):
- ABCF1 (ATP binding cassette subfamily F member 1)
- ABHD17B (abhydrolase domain containing 17B, depalmitoylase)
- ANGPT4 (angiopoietin 4)
- ANP32E (acidic nuclear phosphoprotein 32 family member E)
- APTX (aprataxin)
- AQP6 (aquaporin 6)
- ARSA (arylsulfatase A)
- ARSK (arylsulfatase family member K)
- BAZ2A (bromodomain adjacent to zinc finger domain 2A)
- BLOC1S3 (biogenesis of lysosomal organelles complex 1 subunit 3)
- BROX (BRO1 domain and CAAX motif containing)
- CARD6 (caspase recruitment domain family member 6)
- CASP16P (caspase 16, pseudogene)
- CBFA2T2 (CBFA2/RUNX1 partner transcriptional co-repressor 2)
- CCDC77 (coiled-coil domain containing 77)
- CCL22 (C-C motif chemokine ligand 22)
- CDK19 (cyclin dependent kinase 19)
- CDKAL1 (CDKAL1 threonylcarbamoyladenosine tRNA methylthiotransferase)
- CENPN (centromere protein N)
- CEP57L1 (centrosomal protein 57 like 1)
- CHMP1B (charged multivesicular body protein 1B)
- CHORDC1 (cysteine and histidine rich domain containing 1)
- CLPB (ClpB family mitochondrial disaggregase)
- CRCP (CGRP receptor component)
- CRKL (CRK like proto-oncogene, adaptor protein)
- DCTN6 (dynactin subunit 6)
- DNAH9 (dynein axonemal heavy chain 9)
- ENAH (ENAH actin regulator)
- ENTPD5 (ectonucleoside triphosphate diphosphohydrolase 5)
- EXOSC6 (exosome component 6)
- FBXW2 (F-box and WD repeat domain containing 2)
- FBXW8 (F-box and WD repeat domain containing 8)
- FOSL2 (FOS like 2, AP-1 transcription factor subunit)
- FUT2 (fucosyltransferase 2 (H blood group))
- GPR75 (G protein-coupled receptor 75)
- GRSF1 (G-rich RNA sequence binding factor 1)
- HOOK3 (hook microtubule tethering protein 3)
- HSPA2 (heat shock protein family A (Hsp70) member 2)
- HUS1 (HUS1 checkpoint clamp component)
- IGF1 (insulin like growth factor 1)
- IPCEF1 (interaction protein for cytohesin exchange factors 1)
- IRGQ (immunity related GTPase Q)
- KLHL21 (kelch like family member 21)
- KLHL23 (kelch like family member 23)
- LINC00598 (long independently transcribed non-coding RNA 598)
- LIPC (lipase C, hepatic type)
- LRRC47 (leucine rich repeat containing 47)
- LY6G5B (lymphocyte antigen 6 family member G5B)
- MAK (male germ cell associated kinase)
- MANSC1 (MANSC domain containing 1)
- MBL2 (mannose binding lectin 2)
- MED17 (mediator complex subunit 17)
- MGAM (maltase-glucoamylase)
- MIDEAS (mitotic deacetylase associated SANT domain protein)
- MPPE1 (metallophosphoesterase 1)
- MRPL49 (mitochondrial ribosomal protein L49)
- MRPS16 (mitochondrial ribosomal protein S16)
- MUC20 (mucin 20, cell surface associated)
- NDRG3 (NDRG family member 3)
- NFYA (nuclear transcription factor Y subunit alpha)
- NLRC3 (NLR family CARD domain containing 3)
- NMUR1 (neuromedin U receptor 1)
- NPR1 (natriuretic peptide receptor 1)
- NR2F6 (nuclear receptor subfamily 2 group F member 6)
- NRXN3 (neurexin 3)
- NTPCR (nucleoside-triphosphatase, cancer-related)
- NUP85 (nucleoporin 85)
- OGFRL1 (opioid growth factor receptor like 1)
- OLFML2A (olfactomedin like 2A)
- PATJ (PATJ crumbs cell polarity complex component)
- PCDHA6 (protocadherin alpha 6)
- PDE12 (phosphodiesterase 12)
- PDPN (podoplanin)
- PGAM5 (PGAM family member 5, mitochondrial serine/threonine protein phosphatase)
- PLCE1 (phospholipase C epsilon 1)
- PLEKHA1 (pleckstrin homology domain containing A1)
- POLR1G (RNA polymerase I subunit G)
- POLR3K (RNA polymerase III subunit K)
- PPEF2 (protein phosphatase with EF-hand domain 2)
- PPM1D (protein phosphatase, Mg2+/Mn2+ dependent 1D)
- PRECSIT (p53 regulated carcinoma associated Stat3 activating long intergenic non-protein coding transcript)
- PTRH2 (peptidyl-tRNA hydrolase 2)
- PURB (purine rich element binding protein B)
- RAB36 (RAB36, member RAS oncogene family)
- RABAC1 (Rab acceptor 1)
- RPH3AL (rabphilin 3A like (without C2 domains))
- RPP38-DT (RPP38 divergent transcript)
- RRM2 (ribonucleotide reductase regulatory subunit M2)
- SHOC2 (SHOC2 leucine rich repeat scaffold protein)
- SHOX (SHOX homeobox)
- SLC10A6 (solute carrier family 10 member 6)
- SLC16A4 (solute carrier family 16 member 4)
- SLC29A4 (solute carrier family 29 member 4)
- SLC30A6 (solute carrier family 30 member 6)
- SMAD9 (SMAD family member 9)
- SNX27 (sorting nexin 27)
- SSBP2 (single stranded DNA binding protein 2)
- STX7 (syntaxin 7)
- SYNJ2BP (synaptojanin 2 binding protein)
- TASOR (transcription activation suppressor)
- TBC1D19 (TBC1 domain family member 19)
- THAP1 (THAP domain containing 1)
- TIAL1 (TIA1 cytotoxic granule associated RNA binding protein like 1)
- TMEM185B (transmembrane protein 185B)
- TMEM59 (transmembrane protein 59)
- TMTC1 (transmembrane O-mannosyltransferase targeting cadherins 1)
- TNFSF15 (TNF superfamily member 15)
- TNPO3 (transportin 3)
- TRAF1 (TNF receptor associated factor 1)
- TRAPPC2 (trafficking protein particle complex subunit 2)
- TRIM65 (tripartite motif containing 65)
- TRPM7 (transient receptor potential cation channel subfamily M member 7)
- TRUB2 (TruB pseudouridine synthase family member 2)
- TVP23C (trans-golgi network vesicle protein 23 homolog C)
- UGGT1 (UDP-glucose glycoprotein glucosyltransferase 1)
- ULBP3 (UL16 binding protein 3)
- UQCRQ (ubiquinol-cytochrome c reductase complex III subunit VII)
- UTP15 (UTP15 small subunit processome component)
- WIZ (WIZ zinc finger)
- YES1 (YES proto-oncogene 1, Src family tyrosine kinase)
- YIPF4 (Yip1 domain family member 4)
- ZNF124 (zinc finger protein 124)
- ZNF141 (zinc finger protein 141)
- ZNF43 (zinc finger protein 43)
- ZNF500 (zinc finger protein 500)
- ZNF556 (zinc finger protein 556)
- ZNF581 (zinc finger protein 581)
- ZNF583 (zinc finger protein 583)
- ZNF585B (zinc finger protein 585B)
- ZNF623 (zinc finger protein 623)
- ZNF639 (zinc finger protein 639)
- ZNF665 (zinc finger protein 665)
- ZNF669 (zinc finger protein 669)
- ZNF681 (zinc finger protein 681)
- ZNF701 (zinc finger protein 701)
- ZNF749 (zinc finger protein 749)
- ZNF766 (zinc finger protein 766)
- ZNF770 (zinc finger protein 770)
- ZNF783 (zinc finger protein 783)
- ZNF891 (zinc finger protein 891)

Weak evidence from HITS-CLIP, PMID 27418678 (9):
- NRIP3 (nuclear receptor interacting protein 3)
- MARVELD2 (MARVEL domain containing 2)
- CASTOR2 (cytosolic arginine sensor for mTORC1 subunit 2)
- DCD (dermcidin)
- LPP (LIM domain containing preferred translocation partner in lipoma)
- SLC25A53 (solute carrier family 25 member 53)
- MATN3 (matrilin 3)
- STX4 (syntaxin 4)
- SHISA2 (shisa family member 2)

Weak evidence from PAR-CLIP, PMID 20371350 (8):
EMILIN2, COX6B1, LIN7C, DFFA, PMPCA, EXOC8, PCGF3, PARK7

Weak evidence from PAR-CLIP, PMID 21572407 (10):
HOXB3, ATP11C, SLFN12L, PPM1L, HEYL, GLCE, MCF2L2, MRE11, SLC2A5, GDE1

Weak evidence from PAR-CLIP, PMID 22012620 (5):
- CD1D (CD1d molecule)
- ILDR1 (immunoglobulin like domain containing receptor 1)
- PEX13 (peroxisomal biogenesis factor 13)
- PLEKHB2 (pleckstrin homology domain containing B2)
- TRIM56 (tripartite motif containing 56)

Weak evidence from PAR-CLIP, PMID 22100165 (4):
CKS1B, KIF6, TSPAN15, ZNF439

Weak evidence from PAR-CLIP, PMID 22291592 (15):
UNC5C TXNRD2 ALDOA PPY ZBED3 VAMP1 PADI1 PAX6 PARVB HEMK2 GINS2 ZSCAN16 SLC7A5P2 CLOCK SLC39A9

Weak evidence from PAR-CLIP, PMID 23446348 (36):
ZNF641, PEX26, BTBD19, KLLN, PPP1R15B, VPS26C, HACD2, SLC35F1, TRMO, TXNIP, HASPIN, SLC25A45, ARHGAP11A, PRIM1, LHPP, SHISA9, RSRC1, CSTF1, DNA2, UBXN2A, AGAP9, C1orf210, ZNF587, ZNF805, RPP14,
AK4, CERS2, NAA50, IRAK4, IKZF3, WEE1, EFCAB11, ATP13A4, TMEM145, SLPI, TSLIG1

Weak evidence from PAR-CLIP, PMID 23592263 (23):
- CDCP1 (CUB domain containing protein 1)
- PLD5 (phospholipase D family member 5)
- URM1 (ubiquitin related modifier 1)
- TMBIM6 (transmembrane BAX inhibitor motif containing 6)
- LIX1L (limb and CNS expressed 1 like)
- NXN (nucleoredoxin)
- GON7 (GON7 subunit of KEOPS complex)
- SLC35E3 (solute carrier family 35 member E3)
- LRP10 (LDL receptor related protein 10)
- TLE3 (TLE family member 3, transcriptional corepressor)
- RFT1 (RFT1 glycolipid translocator homolog)
- CRISPLD2 (cysteine rich secretory protein LCCL domain containing 2)
- TBXA2R (thromboxane A2 receptor)
- BCL9L (BCL9 like)
- CLCN7 (Cl-/H+ antiporter 7)
- PSD4 (pleckstrin and Sec7 domain containing 4)
- ZNF619 (zinc finger protein 619)
- STK17B (serine/threonine kinase 17b)
- MEMO1 (mediator of cell motility 1)
- MRPL12 (mitochondrial ribosomal protein L12)
- MTMR10 (myotubularin related protein 10)
- HSP90B1 (heat shock protein 90 beta family member 1)
- SUMF2 (sulfatase modifying factor 2)

Weak evidence from PAR-CLIP, PMID 24398324 (1):
KRT8

Weak evidence from PAR-CLIP, PMID 26701625 (24):
SLC7A5, LNX2, BBS5, S100A16, MEF2D, CCDC9B, H2AC11, CLEC17A, SCAMP2, DR1, CLDN7, SRF, NACC1, KIAA0513, AMBRA1, MROH1, EPN2, CDKN1A, PLCD3, WDTC1, ZNF787, EIF1AD, UNC93B1, PIGW

Weak evidence from PAR-CLIP, PMID 27292025 (77):
- RASA4 (RAS p21 protein activator 4)
- RNF125 (ring finger protein 125)
- WT1 (WT1 transcription factor)
- WFDC8 (WAP four-disulfide core domain 8)
- SHMT1 (serine hydroxymethyltransferase 1)
- TMED10 (transmembrane p24 trafficking protein 10)
- GNE (glucosamine (UDP-N-acetyl)-2-epimerase/N-acetylmannosamine kinase)
- SRSF7 (serine and arginine rich splicing factor 7)
- ZNF674 (zinc finger protein 674)
- RTL8C (retrotransposon Gag like 8C)
- GNAI3 (G protein subunit alpha i3)
- POFUT2 (protein O-fucosyltransferase 2)
- TBCCD1 (TBCC domain containing 1)
- TYRO3 (TYRO3 protein tyrosine kinase)
- BRIP1 (BRCA1 interacting DNA helicase 1)
- TRMT2B (tRNA methyltransferase 2B)
- GPR63 (G protein-coupled receptor 63)
- DYNC1LI2 (dynein cytoplasmic 1 light intermediate chain 2)
- HOMEZ (homeobox and leucine zipper encoding)
- RFLNB (refilin B)
- SH3RF2 (SH3 domain containing ring finger 2)
- KRTAP9-6 (keratin associated protein 9-6)
- DTWD2 (DTW motif tRNA-uridine aminocarboxypropyltransferase 2)
- RIF1 (replication timing regulatory factor 1)
- F2 (coagulation factor II, thrombin)
- ABCB7 (ATP binding cassette subfamily B member 7)
- ZNF699 (zinc finger protein 699)
- PPFIBP1 (PPFIB scaffold protein 1)
- MED7 (mediator complex subunit 7)
- TMPRSS4 (transmembrane serine protease 4)
- MMS22L (MMS22 like, DNA repair protein)
- MSMO1 (methylsterol monooxygenase 1)
- SRRD (SRR1 domain containing)
- FDXACB1 (ferredoxin-fold anticodon binding domain containing 1)
- ZNF207 (zinc finger protein 207)
- LPXN (leupaxin)
- POLR1A (RNA polymerase I subunit A)
- TBC1D24 (TBC1 domain family member 24)
- MTPAP (mitochondrial poly(A) polymerase)
- MISO1 (mitochondrial inner membrane subdomain organizer 1)
- TMEM170A (transmembrane protein 170A)
- CDC14B (cell division cycle 14B)
- PTGR2 (prostaglandin reductase 2)
- VCAM1 (vascular cell adhesion molecule 1)
- CBY3 (chibby family member 3)
- ZNF329 (zinc finger protein 329)
- ATM (ATM serine/threonine kinase)
- AMD1 (adenosylmethionine decarboxylase 1)
- SP140L (SP140 like nuclear body protein)
- NPFFR1 (neuropeptide FF receptor 1)
- TNFRSF10B (TNF receptor superfamily member 10b)
- TTL (tubulin tyrosine ligase)
- NUP205 (nucleoporin 205)
- SERTAD1 (SERTA domain containing 1)
- GTF3C6 (general transcription factor IIIC subunit 6)
- STEAP2 (STEAP2 metalloreductase)
- HAUS3 (HAUS augmin like complex subunit 3)
- CGNL1 (cingulin like 1)
- SACK1F (scaffolding CK1 anchoring protein F)
- ZSCAN22 (zinc finger and SCAN domain containing 22)
- ARMH3 (armadillo like helical domain containing 3)
- RASSF9 (Ras association domain family member 9)
- ZNF790 (zinc finger protein 790)
- SETD9 (SET domain containing 9)
- KNL1 (kinetochore scaffold 1)
- BTLA (B and T lymphocyte associated)
- STYX (serine/threonine/tyrosine interacting protein)
- SLC41A2 (solute carrier family 41 member 2)
- CPM (carboxypeptidase M)
- ZNF101 (zinc finger protein 101)
- KIF3A (kinesin family member 3A)
- PPP1R15A (protein phosphatase 1 regulatory subunit 15A)
- NT5DC3 (5'-nucleotidase domain containing 3)
- IRAK2 (interleukin 1 receptor associated kinase 2)
- PTK6 (protein tyrosine kinase 6)
- BCKDK (branched chain keto acid dehydrogenase kinase)
- SGSM2 (small G protein signaling modulator 2)

microRNA: hsa-miR-4419b
